Equation: L-tyrosyl-[protein] + ATP = O-phospho-L-tyrosyl-[protein] + ADP + H(+)
Left side:
- L-tyrosyl-[protein]: GENERIC:10136; reactive part L-tyrosine residue (CHEBI:46858)
- ATP [ATP(4−)]: CHEBI:30616; formula C10H12N5O13P3, charge -4; SMILES Nc1ncnc2c1ncn2[C@@H]1O[C@H](COP(=O)([O-])OP(=O)([O-])OP(=O)([O-])[O-])[C@@H](O)[C@H]1O
Right side:
- O-phospho-L-tyrosyl-[protein]: GENERIC:20101; reactive part L-tyrosine-phosphate residue (CHEBI:61978)
- ADP [ADP(3−)]: CHEBI:456216; formula C10H12N5O10P2, charge -3; SMILES Nc1ncnc2c1ncn2[C@@H]1O[C@H](COP(=O)([O-])OP(=O)([O-])[O-])[C@@H](O)[C@H]1O
- H(+) [hydron]: CHEBI:15378; formula H, charge 1; SMILES [H+]
Reaction SMILES (left to right): *N[C@@H](CC1=CC=C(O)C=C1)C(*)=O.NC1=NC=NC2=C1N=CN2[C@@H]1O[C@H](COP(=O)([O-])OP(=O)([O-])OP(=O)([O-])[O-])[C@@H](O)[C@H]1O>>*N[C@@H](CC1=CC=C(OP(=O)([O-])[O-])C=C1)C(*)=O.NC1=NC=NC2=C1N=CN2[C@@H]1O[C@H](COP(=O)([O-])OP(=O)([O-])[O-])[C@@H](O)[C@H]1O.[H+]
Status: approved, chemically balanced.

Enzymes curated in Swiss-Prot (734 proteins, 141 organisms):
- Arabidopsis thaliana (Mouse-ear cress): CARK5 (B9DFG5; by sequence model); CSK (F4HVG8; curator inference; PMID:18632566); BRI1 (O22476; by sequence model); PXC3 (O22938; by sequence model); CARK9 (O49338; by sequence model); CARK8 (O49339; by sequence model); SD129 (O64782; physiological direction left-to-right; experimental; PMID:31922267); MKK3 (O80396); MKK4 (O80397); RLK5 (P47735; by sequence model); AFC1 (P51566); AFC2 (P51567); AFC3 (P51568); CARK4 (P93749; by sequence model); HT1 (Q2MHE4; curator inference; PMID:30361234); MPS1 (Q84VX4; curator inference); CARK7 (Q8H1G6; by sequence model); WEE1 (Q8L4H0; by sequence model); YAK1 (Q8RWH3; experimental; PMID:26452715); MKK5 (Q8RXG3; experimental; PMID:11875555); MKK1 (Q94A06); SERK1 (Q94AG2; by sequence model); BAK1 (Q94F62; by sequence model); CEPR2 (Q9C7T7; by sequence model); At1g52310 (Q9C823; by sequence model); CEPR1 (Q9FGL5; by sequence model); MKK6 (Q9FJV0); At5g59670 (Q9FN94; by sequence model); MKK9 (Q9FX43); At3g21340 (Q9LIG2; by sequence model); BRL3 (Q9LJF3; by sequence model); MKK7 (Q9LPQ3); MKK10 (Q9LQM8); At3g15890 (Q9LSC2; by sequence model); MKK8 (Q9M8J5); MKK2 (Q9S7U9; experimental; PMID:15225555); SOBIR1 (Q9SKB2; experimental; PMID:20081191); SERK4 (Q9SKG5; experimental; PMID:19105183, PMID:19124768); CARK6 (Q9ZW72; by sequence model)
- Bombyx mori (Silk moth): tor (D2IYS2; experimental; PMID:26928300)
- Bos taurus (Bovine): FYN (A0JNB0; experimental; PMID:10930415); EIF2AK3 (A5D791; physiological direction left-to-right; by similarity); KIT (P43481; by sequence model); IGF1R (Q05688; by sequence model); TIE1 (Q06805; by sequence model); TEK (Q06807; by sequence model); CSK (Q0VBZ0; by similarity); TNK2 (Q17R13; experimental; PMID:9312079); CLK3 (Q3SX21); RIPK2 (Q3SZJ2; physiological direction left-to-right; by similarity); DSTYK (Q4TVR5); MAP2K6 (Q5E9X2); MET (Q769I5; by sequence model)
- Caenorhabditis elegans: ark-1 (G5EBZ8; by similarity); csk-1 (G5ECJ6; experimental; PMID:12527374); sek-1 (G5EDF7; experimental; PMID:11751572); jkk-1 (G5EDT6; experimental; PMID:10393177); src-1 (G5EE56; experimental; PMID:12527374, PMID:19210548, PMID:20226672, PMID:35929733); cam-1 (G5EGK5; experimental; PMID:25029443); svh-2 (H2KZU7; curator inference; PMID:22388962, PMID:27984580); spe-8 (O01798); src-2 (O45539; experimental; PMID:12527374); vab-1 (O61460; experimental; PMID:19853560); scd-2 (O76411; curator inference); abl-1 (P03949; by sequence model); let-23 (P24348; by sequence model); kin-15 (P34891; by sequence model); kin-16 (P34892; by sequence model); egl-15 (Q10656; by sequence model); mek-2 (Q10664); sid-3 (Q10925; by sequence model); C03B1.5 (Q11112; by sequence model); old-1 (Q17833; curator inference); F09A5.2 (Q19238; by sequence model); mkk-4 (Q20347); ver-3 (Q21038); ver-4 (Q21041); mek-1 (Q21307; experimental; PMID:15116070); frk-1 (Q22146; experimental; PMID:15958510); mbk-1 (Q8WQL7; experimental; PMID:12618396); ddr-2 (Q95ZV7; experimental; PMID:27984580, PMID:31371405); daf-2 (Q968Y9; by similarity); mbk-2 (Q9XTF3; experimental; PMID:17869113, PMID:18199581, PMID:19879842)
- Danio rerio (Zebrafish) (Brachydanio rerio): yes1 (A1A5H8; by sequence model); baz1b (A2BIL7); ltk (F1QVU0; by similarity); fynb (F1RDG9; by sequence model); alk (F8W3R9; by similarity); jak1 (O12990; by sequence model); epha3 (O13146; by sequence model); ephb3 (O13147; by sequence model); epha4a (O13148; by sequence model); tek (O73791; by sequence model); tie1 (O73792; by sequence model); ephb4a (O73875; by sequence model); ephb4b (O73878; by sequence model); src (Q1JPZ3; by sequence model); wee2 (Q1LX51; by sequence model); dstyk (Q4VSN1); kdr (Q5GIT4; by sequence model); flt4 (Q5MD89; by sequence model); pbk (Q6DHU8); fyna (Q6EWH2; by sequence model); kdrl (Q8AXB3; experimental; PMID:16617120); ttk (Q8AYG3; by similarity); kita (Q8JFR5; by sequence model); fgfr2 (Q8JG38; by sequence model); fgfr4 (Q90413; by sequence model); fgfr1a (Q90Z00; by sequence model); pdgfra (Q9DE49; by sequence model); map2k6 (Q9DGE0; curator inference); csf1r (Q9I8N6; by sequence model); fgfr3 (Q9I8X3); tyro3 (Q9YI66; by sequence model)
- Drosophila melanogaster (Fruit fly): Abl (P00522; physiological direction left-to-right; experimental; PMID:2832740, PMID:28087633); Src64B (P00528; by sequence model); Egfr (P04412; by sequence model); Btk (P08630; by similarity); InR (P09208; experimental; PMID:7628438, PMID:8603594); sev (P13368; by sequence model); FER (P18106; by sequence model); tor (P18475; by sequence model); mnb (P49657); Doa (P49762; experimental; PMID:7926721, PMID:8910305); Wee1 (P54350); Dyrk3 (P83102); htl (Q07407; by sequence model); btl (Q09147; by sequence model); hep (Q23977); Shark (Q24145; by sequence model); Dsor1 (Q24324); Ror (Q24488; by sequence model); hop (Q24592; by sequence model); Ack-like (Q9I7F7; by sequence model); Dyrk2 (Q9V3D5; experimental; PMID:12786602); Nrk (Q9V6K3; by sequence model); Src42A (Q9V9J3; by sequence model); Cad96Ca (Q9VBW3; by sequence model); Pitslre (Q9VPC0); Ack (Q9VZI2; experimental; PMID:11773052)
- Gallus gallus (Chicken): WEE2 (E1BTE1; by sequence model); SYK (F1N9Y5; by sequence model); EPHA7 (O42422; by sequence model); SRC (P00523; by sequence model); ROS1 (P08941; by sequence model); YES1 (P09324; by sequence model); EGFR (P13387; by sequence model); FGFR3 (P18460; by sequence model); FGFR2 (P18461; by sequence model); FGFR1 (P21804; by sequence model); EPHB2 (P28693; by sequence model); EPHA3 (P29318; by sequence model); CSK (P41239; by similarity); LCK (P42683; by sequence model); EPHA5 (P54755; by sequence model); PTK2 (Q00944; by sequence model); YRK (Q02977; by sequence model); FYN (Q05876; by sequence model); EPHB1 (Q07494; by sequence model); EPHA4 (Q07496; by sequence model); EPHB5 (Q07497; by sequence model); EPHB3 (Q07498; by sequence model); KIT (Q08156; by sequence model); DYRK2 (Q5ZIU3; by similarity); DSTYK (Q6XUX0); JAK2 (Q75R65; by sequence model); MUSK (Q8AXY6; by sequence model); BTK (Q8JH64; by sequence model); FLT1 (Q8QHL3; by sequence model); MAP2K2 (Q90891); NTRK1 (Q91009; by sequence model); NTRK3 (Q91044; by sequence model); NTRK2 (Q91987; experimental; PMID:8670834); TYRO3 (Q98949; experimental; PMID:8910558); PDGFRA (Q9PUF6; by sequence model)
- Homo sapiens (Human): MAP2K7 (O14733); MUSK (O15146; experimental; PMID:25029443); RIPK2 (O43353; physiological direction left-to-right; experimental; PMID:21123652); DYRK3 (O43781; experimental; PMID:23415227, PMID:29634919, PMID:29973724, PMID:9748265); JAK2 (O60674; experimental; PMID:15690087, PMID:16174768, PMID:7615558, PMID:9618263); STK16 (O75716; by sequence model); ABL1 (P00519; experimental; PMID:20357770, PMID:28428613); EGFR (P00533; experimental; PMID:15374980, PMID:17349580, PMID:18046415, PMID:18227510, PMID:19560417, PMID:19563760, PMID:32926474); ERBB2 (P04626; experimental; PMID:21454582); NTRK1 (P04629; experimental; PMID:1281417, PMID:2927393); INSR (P06213; experimental; PMID:11124964, PMID:11598120, PMID:12707268, PMID:18278056, PMID:19056263, PMID:19071018, PMID:19394223, PMID:9312016); LCK (P06239; experimental; PMID:2470098); FYN (P06241; experimental; PMID:11005864, PMID:11162638, PMID:12788081, PMID:14707117, PMID:14761972, PMID:15536091, PMID:16841086, PMID:17194753, PMID:18056706, PMID:18258597, PMID:19179337, PMID:19652227, PMID:32184441, PMID:7568038); FES (P07332; experimental; PMID:11509660, PMID:15485904, PMID:15867340, PMID:18775312, PMID:2656706, PMID:7687763); CSF1R (P07333; experimental; PMID:16170366, PMID:16648572, PMID:17121910, PMID:18342505, PMID:19193011, PMID:20137931); YES1 (P07947; by sequence model); LYN (P07948; experimental; PMID:11517336, PMID:11825908, PMID:7682714, PMID:8064233); RET (P07949; experimental; PMID:24560924, PMID:28846099); IGF1R (P08069; experimental; PMID:11694888, PMID:17317169, PMID:18566589, PMID:19041240, PMID:19778024, PMID:20675137, PMID:21414779, PMID:21441024, PMID:7679099); MET (P08581; by sequence model); HCK (P08631; experimental; PMID:10092522, PMID:10779760, PMID:15998323, PMID:20810664, PMID:7535819, PMID:8064233, PMID:8132624, PMID:8995234); ROS1 (P08922; experimental; PMID:11094073, PMID:16885344); PDGFRB (P09619; experimental; PMID:1846866, PMID:20494825, PMID:7685273); FGR (P09769; experimental; PMID:1737799, PMID:2181286, PMID:8327512); WEE2 (P0C1S8; by sequence model); KIT (P10721; experimental; PMID:17662946, PMID:19164557, PMID:21640708, PMID:2448137); FGFR1 (P11362; experimental; PMID:1379697, PMID:15117958, PMID:18480409, PMID:19224897, PMID:19665973, PMID:20133753, PMID:8622701); SRC (P12931; experimental; PMID:14632929, PMID:19307596, PMID:21036157, PMID:25501895, PMID:34234773, PMID:35927303, PMID:7929427, PMID:8759729, PMID:9571170); INSRR (P14616; by sequence model); PKM (P14618; physiological direction left-to-right; experimental; PMID:22306293, PMID:24120661); PDGFRA (P16234; by sequence model); FER (P16591; experimental; PMID:12972546, PMID:19738202); FLT1 (P17948; experimental; PMID:11312102, PMID:12796773, PMID:7824266, PMID:9299537, PMID:9722576); EIF2AK2 (P19525; by sequence model); EPHA1 (P21709; by sequence model); FGFR2 (P21802; experimental; PMID:16844695, PMID:18056630, PMID:19410646, PMID:21454610); ERBB3 (P21860; experimental; PMID:20351256); FGFR4 (P22455; experimental; PMID:11433297, PMID:17311277, PMID:18480409, PMID:18670643); FGFR3 (P22607; experimental; PMID:12297284, PMID:17145761); JAK1 (P23458; experimental; PMID:1848670, PMID:7615558); EPHA2 (P29317; experimental; PMID:2174105); EPHA3 (P29320; by sequence model); EPHA8 (P29322; by sequence model); EPHB2 (P29323; by sequence model); LTK (P29376; experimental; PMID:10445845, PMID:30061385); TYK2 (P29597; experimental; PMID:10542297, PMID:7526154); WEE1 (P30291; physiological direction left-to-right; experimental; PMID:7743995, PMID:8348613, PMID:8428596); AXL (P30530; experimental; PMID:28076778, PMID:31230815); TTK (P33981; curator inference; PMID:29162720); TIE1 (P35590; by sequence model); CHKA (P35790; physiological direction left-to-right; experimental; PMID:34077757); FLT4 (P35916; experimental; PMID:12881528, PMID:7898938); KDR (P35968; experimental; PMID:10037737, PMID:10102632); MAP2K2 (P36507; experimental; PMID:10409742); FLT3 (P36888; experimental; PMID:15831474); CSK (P41240; experimental; PMID:1639064, PMID:7683130, PMID:9281320); MTOR (P42345; physiological direction left-to-right; curator inference; PMID:26584640); MATK (P42679; by sequence model); TEC (P42680; by sequence model); TXK (P42681; experimental; PMID:17177976); ABL2 (P42684; by sequence model); FRK (P42685; by sequence model); ZAP70 (P43403; experimental; PMID:15292186); SYK (P43405; experimental; PMID:33782605, PMID:34634301, PMID:39694035); MAP2K4 (P45985); MAP2K3 (P46734; experimental; PMID:8622669); CLK1 (P49759; physiological direction left-to-right; by similarity); CLK2 (P49760); CLK3 (P49761); BLK (P51451; physiological direction left-to-right; experimental; PMID:30356214); BMX (P51813; by sequence model); JAK3 (P52333; by sequence model); MAP2K6 (P52564); EPHB3 (P54753; by sequence model); EPHA5 (P54756; by sequence model); EPHB4 (P54760; experimental; PMID:34431498); EPHB1 (P54762; by sequence model); EPHA4 (P54764; by sequence model); ROR2 (Q01974; experimental; PMID:17717073); MAP2K1 (Q02750); TEK (Q02763; experimental; PMID:11513602, PMID:12609966, PMID:14665640, PMID:15851516, PMID:19223473, PMID:8382358); MST1R (Q04912; by sequence model); PTK2 (Q05397; experimental; PMID:10655584, PMID:11331870, PMID:18339875); PRKCD (Q05655; by sequence model); BTK (Q06187; experimental; PMID:11606584, PMID:34554188); TYRO3 (Q06418; experimental; PMID:31230815, PMID:7537495); TNK2 (Q07912; experimental; PMID:10652228, PMID:16257963, PMID:16472662, PMID:18993068, PMID:20333297); DDR1 (Q08345; by sequence model); ITK (Q08881; by sequence model); MERTK (Q12866; experimental; PMID:31230815, PMID:8702477); MAP2K5 (Q13163); TNK1 (Q13470; by sequence model); DYRK1A (Q13627; experimental; PMID:20981014, PMID:22998443, PMID:23665168, PMID:24239188); PTK6 (Q13882; experimental; PMID:12121988, PMID:27480927, PMID:27993680); PTK2B (Q14289; experimental; PMID:15050747, PMID:15166227, PMID:18339875, PMID:18951788, PMID:19428251, PMID:19648005); MELK (Q14680; experimental; PMID:16216881); ERBB4 (Q15303; experimental; PMID:18287036, PMID:18334220, PMID:19098003, PMID:8617750); EPHA7 (Q15375; by sequence model); TESK1 (Q15569); NTRK3 (Q16288; by sequence model); NTRK2 (Q16620; experimental; PMID:15494731); DDR2 (Q16832; experimental; PMID:16186108, PMID:20004161); PKDCC (Q504Y2; physiological direction left-to-right; experimental; PMID:25171405); STYK1 (Q6J9G0; by sequence model); DSTYK (Q6XUX3); DYRK2 (Q92630; experimental; PMID:22998443); PBK (Q96KB5); TESK2 (Q96S53); SRMS (Q9H3Y6; experimental; PMID:23822091, PMID:29496907, PMID:35927303); CLK4 (Q9HAZ1); DYRK4 (Q9NR20); EIF2AK3 (Q9NZJ5; physiological direction left-to-right; by similarity); EPHA6 (Q9UF33; by sequence model); BAZ1B (Q9UIG0; experimental; PMID:19092802); ALK (Q9UM73; experimental; PMID:30061385, PMID:34819673); DYRK1B (Q9Y463; experimental; PMID:22998443)
- Leishmania mexicana: MKK5 (Q0PKV7; experimental; PMID:20178803); MKK4 (Q9GRT1; curator inference; PMID:15882412)
- Mus musculus (Mouse): Map2k3 (O09110; by similarity); Epha8 (O09127; by sequence model); Clk2 (O35491); Clk3 (O35492); Clk4 (O35493); Chka (O54804; physiological direction left-to-right; by similarity); Tnk2 (O54967; by sequence model); Tesk1 (O70146); Stk16 (O88697; by sequence model); Abl1 (P00520; experimental; PMID:10988075, PMID:12748290, PMID:19878872, PMID:20072125); Src (P05480; experimental; PMID:8910389); Kit (P05532; experimental; PMID:7527401); Pdgfrb (P05622; experimental; PMID:15284236); Lck (P06240; by sequence model); Hck (P08103; experimental; PMID:9916742); Ltk (P08923; by similarity); Csf1r (P09581; experimental; PMID:8007983, PMID:8262059, PMID:9312046); Fgr (P14234; experimental; PMID:15561106); Insr (P15208; by sequence model); Ntrk2 (P15209; experimental; PMID:27457814); Met (P16056; by sequence model); Fgfr1 (P16092; by sequence model); Blk (P16277); Fes (P16879; by sequence model); Fgfr2 (P21803; by sequence model); Clk1 (P22518; physiological direction left-to-right; experimental; PMID:1825055, PMID:1986248); Tec (P24604; by sequence model); Lyn (P25911; experimental; PMID:12486102, PMID:18984583, PMID:2017160, PMID:8530369); Pdgfra (P26618; by sequence model); Prkcd (P28867; by sequence model); Epha3 (P29319; by sequence model); Map2k1 (P31938); Ptk2 (P34152; experimental; PMID:10373530, PMID:1528852, PMID:7529876); Ret (P35546; by sequence model); Ttk (P35761; by similarity); Flt4 (P35917; by sequence model); Kdr (P35918; experimental; PMID:12881528); Flt1 (P35969; by sequence model); Btk (P35991; by sequence model); Fyn (P39688; experimental; PMID:12526739, PMID:12681493); Csk (P41241; by similarity); Matk (P41242; by sequence model); Txk (P42682; by similarity); Zap70 (P43404; by sequence model); Map2k4 (P47809); Wee1 (P47810; physiological direction left-to-right; by similarity); Syk (P48025; by sequence model); Jak1 (P52332; by similarity); Pkm (P52480; physiological direction left-to-right; by similarity); Ephb3 (P54754; by sequence model); Ephb4 (P54761; by similarity); Ephb2 (P54763; by sequence model); Tyro3 (P55144; by sequence model); Ripk2 (P58801; physiological direction left-to-right; by similarity); Map2k6 (P70236); Erbb2 (P70424; by sequence model); Fer (P70451; experimental; PMID:10391941); Bmx (P97504; by sequence model); Alk (P97793; by similarity); Flt3 (Q00342; experimental; PMID:21516120); Axl (Q00993; by sequence model); Egfr (Q01279; by sequence model); Tek (Q02858; experimental; PMID:7958865); Epha4 (Q03137; experimental; PMID:31439799); Fgfr4 (Q03142; by sequence model); Epha2 (Q03145; experimental; PMID:8183555); Ddr1 (Q03146; by sequence model); Itk (Q03526; by sequence model); Eif2ak2 (Q03963; by sequence model); Yes1 (Q04736; by sequence model); Tie1 (Q06806; by sequence model); Ntrk1 (Q3UFB7; by sequence model); Abl2 (Q4JIM5; experimental; PMID:12748290); Pkdcc (Q5RJI4; physiological direction left-to-right; experimental; PMID:25171405); Dyrk2 (Q5U4C9; by similarity); Epha5 (Q60629; by sequence model); Epha1 (Q60750; by sequence model); Igf1r (Q60751; by sequence model); Mertk (Q60805; by sequence model); Musk (Q61006; by sequence model); Dyrk1a (Q61214; experimental; PMID:20167603); Erbb3 (Q61526; by sequence model); Erbb4 (Q61527; by sequence model); Epha7 (Q61772; by sequence model); Melk (Q61846; by sequence model); Fgfr3 (Q61851; by sequence model); Jak2 (Q62120; experimental; PMID:20304997, PMID:21726629); Jak3 (Q62137; by sequence model); Mst1r (Q62190; by sequence model); Srms (Q62270; by sequence model); Ddr2 (Q62371; by sequence model); Epha6 (Q62413; by sequence model); Map2k2 (Q63932; experimental; PMID:10409742); Ptk6 (Q64434; by sequence model); Wee2 (Q66JT0; by sequence model); Styk1 (Q6J9G1; by sequence model); Ntrk3 (Q6VNS1; by sequence model); Dstyk (Q6XUX1); Ros1 (Q78DX7; by similarity); Dyrk4 (Q8BI55; by similarity); Ephb1 (Q8CBF3; by sequence model); Map2k7 (Q8CE90; experimental; PMID:9535930, PMID:9891090); Tesk2 (Q8VCT9); Frk (Q922K9; by sequence model); Dyrk3 (Q922Y0; experimental; PMID:12356771, PMID:20167603); Tnk1 (Q99ML2; by sequence model); Pbk (Q9JJ78); Mtor (Q9JLN9; physiological direction left-to-right; by similarity); Ptk2b (Q9QVP9; experimental; PMID:17537919); Tyk2 (Q9R117; by similarity); Insrr (Q9WTL4; by sequence model); Map2k5 (Q9WVS7); Ror2 (Q9Z138; by similarity); Dyrk1b (Q9Z188; experimental; PMID:12633499); Baz1b (Q9Z277; by similarity); Eif2ak3 (Q9Z2B5; physiological direction left-to-right; experimental; PMID:17998206)
- Mycobacterium tuberculosis (strain ATCC 25618 / H37Rv): ptkA (P9WPI9; physiological direction left-to-right; experimental; PMID:19366344, PMID:22888002, PMID:25535696, PMID:29317718, PMID:29724125)
- Oryctolagus cuniculus (Rabbit): PKM (P11974; physiological direction left-to-right; by similarity); MAP2K1 (P29678); DYRK1A (P85051; experimental; PMID:11311120); MET (Q09YN5; by sequence model)
- Oryza sativa subsp. japonica (Rice): MKK1 (Q5QN75); WEE1 (Q6Z829; by sequence model); STRK1 (Q7XR88; experimental; PMID:29581216)
- Pseudomonas aeruginosa (strain ATCC 15692 / DSM 22644 / CIP 104116 / JCM 14847 / LMG 12228 / 1C / PRS 101 / PAO1): waaP (Q9HUF7; experimental; PMID:11741974)
- Rattus norvegicus (Rat): Yes1 (F1LM93; by sequence model); Ret (G3V9H8; by sequence model); Epha3 (O08680; by sequence model); Kdr (O08775; by sequence model); Ptk2 (O35346; by sequence model); Erbb2 (P06494; by sequence model); Prkcd (P09215; by sequence model); Ephb1 (P09759; by sequence model); Fer (P09760; by sequence model); Pkm (P11980; physiological direction left-to-right; by similarity); Insr (P15127; by sequence model); Pdgfra (P20786; by sequence model); Igf1r (P24062; by sequence model); Epha8 (P29321; by sequence model); Csk (P32577; experimental; PMID:1722201, PMID:21873224); Ntrk1 (P35739; by sequence model); Map2k2 (P36506; by similarity); Matk (P41243; by sequence model); Mtor (P42346; physiological direction left-to-right; by similarity); Hck (P50545; by sequence model); Flt1 (P53767; by sequence model); Epha5 (P54757; by sequence model); Epha6 (P54758; by sequence model); Epha7 (P54759; by sequence model); Tyro3 (P55146; by sequence model); Mertk (P57097; by sequence model); Stk16 (P57760; by sequence model); Ptk2b (P70600; experimental; PMID:16574377); Met (P97523; by sequence model); Csf1r (Q00495; by sequence model); Chka (Q01134; physiological direction left-to-right; by similarity); Lck (Q01621; by sequence model); Map2k1 (Q01986); Ntrk3 (Q03351; by sequence model); Fgfr1 (Q04589; by similarity); Pdgfrb (Q05030; by sequence model); Lyn (Q07014; experimental; PMID:9477973); Fgfr4 (Q498D6; by sequence model); Map2k7 (Q4KSH7; experimental; PMID:10051439); Dyrk3 (Q4V8A3; by similarity); Tnk2 (Q5U2X5; by similarity); Frk (Q62662; by sequence model); Jak2 (Q62689; by sequence model); Erbb3 (Q62799; by sequence model); Musk (Q62838; by sequence model); Fyn (Q62844; experimental; PMID:10366594); Map2k5 (Q62862); Erbb4 (Q62956; by sequence model); Clk3 (Q63117); Ros1 (Q63132; by similarity); Eif2ak2 (Q63184; by sequence model); Jak3 (Q63272; by sequence model); Dyrk1a (Q63470; experimental; PMID:22998443); Ddr1 (Q63474; by sequence model); Tesk1 (Q63572); Ntrk2 (Q63604; experimental; PMID:8106527, PMID:8627351); Wee1 (Q63802; physiological direction left-to-right; by similarity); Insrr (Q64716; by sequence model); Syk (Q64725; by sequence model); Fgr (Q6P6U0; experimental; PMID:10066823, PMID:7515063); Dstyk (Q6XUX2); Flt4 (Q91ZT1; by sequence model); Tesk2 (Q924U5); Src (Q9WUD9; experimental; PMID:8849729); Eif2ak3 (Q9Z1Z1; physiological direction left-to-right; by similarity)
- Saccharomyces cerevisiae (strain ATCC 204508 / S288c) (Baker's yeast): STE7 (P06784); PBS2 (P08018; physiological direction left-to-right; experimental; PMID:38270553); YAK1 (P14680); MCK1 (P21965); RAD53 (P22216); KNS1 (P32350); MKK1 (P32490); MKK2 (P32491); MPS1 (P54199)
- Schizosaccharomyces pombe (strain 972 / ATCC 24843) (Fission yeast): mph1 (O94235); wee1 (P07527; by sequence model); byr1 (P10506); wis1 (P33886); pom1 (Q09690; experimental; PMID:19474792, PMID:24508166, PMID:25720772); lkh1 (Q10156); skh1 (Q9Y884)
- Xenopus laevis (African clawed frog): baz1b (A8DZJ1); fgfr3 (O42127; by sequence model); wee2-b (O57473; experimental; PMID:9486797); igf1r (O73798; experimental; PMID:9492024); yes1 (P10936; by sequence model); src-a (P13115; by sequence model); src-b (P13116; by sequence model); fyn (P13406; by sequence model); fgfr1 (P22182; by sequence model); pdgfra (P26619; by sequence model); map2k3 (P39746); wee2-a (P47817; experimental; PMID:15583029, PMID:7749193); fgfr2 (Q03364; by sequence model); map2k1 (Q05116); map2k2 (Q07192); dyrk1a (Q2TAE3; by similarity); dstyk (Q67E01); wee2-c (Q6DFE0; by sequence model); wee1-a (Q8AYK6; by sequence model); tyro3 (Q8QFP9; by sequence model); wee1-b (Q8QGV2; by sequence model); ephb1-a (Q91571; by sequence model); epha4-b (Q91694; by sequence model); ephb3 (Q91735; by sequence model); ephb1-b (Q91736; by sequence model); ptk2 (Q91738; by sequence model); fgfr4 (Q91743; by sequence model); epha4-a (Q91845; by sequence model); kit (Q91909; by sequence model); insr (Q9PVZ4; by sequence model)
- Abelson murine leukemia virus: ABL (P00521; by sequence model)
- Acinetobacter johnsonii: ptk (O52788)
- Aedes aegypti (Yellowfever mosquito) (Culex aegypti): InR (Q93105; by sequence model)
- Ailuropoda melanoleuca (Giant panda): WEE2 (D2HHP1; by sequence model)
- Alcelaphine herpesvirus 1 (strain C500) (AlHV-1) (Malignant catarrhal fever virus): 36 (O36385; by sequence model)
- Aotus nancymaae (Ma's night monkey): MET (Q07DV8; by sequence model); LCK (Q5PXS1; by sequence model)
- Apis mellifera (Honeybee): Egfr (P0CY46; by sequence model); DSTYK (Q1L6Q1; by similarity)
- Atelerix albiventris (Middle-African hedgehog) (Four-toed hedgehog): MET (Q00PJ8; by sequence model)
- Ateles geoffroyi (Black-handed spider monkey) (Geoffroy's spider monkey): MET (Q09YL1; by sequence model)
- Avian erythroblastosis virus (strain ES4) (AEV): V-ERBB (P00535; by sequence model)
- Avian erythroblastosis virus (strain S13) (AEV): V-SEA (P23049; by sequence model)
- Avian erythroblastosis virus (strain ts167) (AEV): V-ERBB (P11273; by sequence model)
- Avian leukosis virus (ALV): V-ERBB (P00534; by sequence model)
- Avian retrovirus RPL30: V-RYK (P33497; by sequence model)
- Avian sarcoma virus (strain PR2257): V-SRC (P15054; by sequence model)
- Avian sarcoma virus (strain PRCII): V-FPS (P00541; by sequence model)
- Avian sarcoma virus (strain S1): V-SRC (P14084; by sequence model)
- Avian sarcoma virus (strain S2): V-SRC (P14085; by sequence model)
- Avian sarcoma virus (strain rASV1441): V-SRC (P00525; by sequence model)
- Bacillus subtilis (strain 168): yveL (P71051); ywqD (P96716)
- Branchiostoma lanceolatum (Common lancelet) (Amphioxus lanceolatum): (O02466; by sequence model)
- Caenorhabditis briggsae: mbk-2 (A8WJR8; by similarity); spe-8 (A8WZ92); mbk-1 (A8X4H1; by similarity)
- Calliphora vicina (Blue blowfly) (Calliphora erythrocephala): ABL (P11681; by sequence model)
- Callithrix jacchus (White-tufted-ear marmoset) (Simia Jacchus): MET (Q2QLG5; by sequence model); KIT (Q76II0; by sequence model)
- Candida albicans (Yeast): STE7 (P0CY25)
- Candida albicans (strain SC5314 / ATCC MYA-2876) (Yeast): HST7 (Q5A6T5)
- Candida albicans (strain WO-1) (Yeast): HST7 (C4YLK8)
- Canis lupus familiaris (Dog) (Canis familiaris): WEE2 (E2RSS3; by sequence model); ERBB2 (O18735; by sequence model); KIT (O97799; by sequence model); ALK (P0DV84; by similarity); MAP2K2 (Q1HG70; by similarity); YES1 (Q28923; by sequence model); DSTYK (Q4VSN4); PRKCD (Q5PU49; by sequence model); PDGFRB (Q6QNF3; by sequence model); MET (Q75ZY9; by sequence model); FER (Q9TTY2; by sequence model)
- Capra hircus (Goat): KIT (Q28317; by sequence model)
- Cavia porcellus (Guinea pig): INSRR (P14617; by sequence model)
- Chlorocebus aethiops (Green monkey) (Cercopithecus aethiops): MET (Q2IBA6; by sequence model)
- Ciona intestinalis (Transparent sea squirt) (Ascidia intestinalis): FGFR (Q4H3K6; by sequence model)
- Colobus guereza (Mantled guereza) (Eastern black-and-white colobus monkey): MET (Q07DZ1; by sequence model)
- Coturnix coturnix (Common quail) (Tetrao coturnix): FLT4 (P79701; by sequence model); FGFR4 (Q90330; by sequence model)
- Coturnix japonica (Japanese quail) (Coturnix coturnix japonica): KDR (P52583; by sequence model); EPHB2 (Q90344)
- Cricetulus griseus (Chinese hamster) (Cricetulus barabensis griseus): MAP2K1 (Q63980)
- Cyprinus carpio (Common carp): jak1 (Q09178; by sequence model); map2k2 (Q90321)
- Dasypus novemcinctus (Nine-banded armadillo): MET (Q07E48; by sequence model)
- Dictyostelium discoideum (Social amoeba): splA (P18160; by sequence model); splB (P18161; by sequence model); dyrk2 (Q54BC9); DDB_G0290471 (Q54G28; by sequence model); pyk3 (Q54I36); 7tmk1 (Q54N73; by sequence model); yakA (Q54QV3); DDB_G0283397 (Q54R58; by sequence model); zak2 (Q552C6); mekA (Q55CL6; by similarity); zakA (Q75JK0); dyrk1 (Q76NV1)
- Drosophila virilis (Fruit fly): sev (P20806; by sequence model)
- Dugesia japonica (Planarian): FGFR2 (Q8MY85; by sequence model); FGFR1 (Q8MY86; by sequence model)
- Echinops telfairi (Lesser hedgehog tenrec): MET (A1X150; by sequence model)
- Elephantid herpesvirus 1 (isolate Asian elephant/Berlin/Kiba/1998) (EIHV-1) (Elephant endotheliotropic herpesvirus): (Q18LD0; by sequence model)
- Encephalitozoon cuniculi (strain GB-M1) (Microsporidian parasite): YAK1 (Q8SQZ4); MPS1 (Q8SSH4)
- Equus caballus (Horse): MET (Q2QLA9; by sequence model)
- Erwinia amylovora (Fire blight bacteria): amsA (Q46631)
- Escherichia coli (strain K12): etk (P38134); wzc (P76387)
- Escherichia coli O127:H6 (strain E2348/69 / EPEC): etk (P58764)
- Escherichia coli O157:H7: wzc (Q8X7L9); etk (Q8XC28)
- Eulemur macaco macaco (Black lemur): MET (Q2IBG7; by sequence model)
- Feline sarcoma virus (strain Gardner-Arnstein) (Ga-FeSV) (Gardner-Arnstein feline leukemia oncovirus B): V-FES (P00542; by sequence model)
- Feline sarcoma virus (strain Gardner-Rasheed): V-FGR (P00544; by sequence model)
- Feline sarcoma virus (strain Hardy-Zuckerman 2): ABL (P10447; by sequence model)
- Feline sarcoma virus (strain Hardy-Zuckerman 4): V-KIT (P04048; by sequence model)
- Feline sarcoma virus (strain McDonough): V-FMS (P00545; by sequence model)
- Feline sarcoma virus (strain Snyder-Theilen): V-FES (P00543; by sequence model)
- Felis catus (Cat) (Felis silvestris catus): MET (A0M8S8; by sequence model); PKM (P11979; physiological direction left-to-right; by similarity); CSF1R (P13369; by sequence model); FES (P14238; by sequence model); KIT (Q28889; by sequence model)
- Fujinami sarcoma virus (FSV): V-FPS (P00530; by sequence model)
- Geodia cydonium (Sponge): TK (P42159; by sequence model)
- Girardia tigrina (Planarian) (Dugesia tigrina): (P42687; by sequence model)
- Gorilla gorilla gorilla (Western lowland gorilla): MET (Q2IBF2; by sequence model)
- Halocynthia roretzi (Sea squirt) (Cynthia roretzi): FGFR (Q95YM9; by sequence model)
- Hydra vulgaris (Hydra) (Hydra attenuata): STK (P17713; by sequence model); HTK16 (P53356; by sequence model); HTK7 (Q25197; by sequence model); FGFR (Q86PM4; by sequence model)
- Klebsiella pneumoniae: (Q48452)
- Loxodonta africana (African elephant): MET (Q108U6; by sequence model)
- Lymnaea stagnalis (Great pond snail) (Helix stagnalis): (O76997; by sequence model); (Q25410; by sequence model)
- Macaca fascicularis (Crab-eating macaque) (Cynomolgus monkey): EPHA2 (Q1KL86; by sequence model); DYRK3 (Q4R6S5; by similarity); TTK (Q4R945; by similarity); NTRK3 (Q5IFJ9; by sequence model); HCK (Q95M30; by sequence model)
- Macaca mulatta (Rhesus macaque): EGFR (P55245; by sequence model); DSTYK (Q20CR4; by similarity); INSR (Q28516; by sequence model)
- Mesocricetus auratus (Golden hamster): ERBB2 (Q60553; by sequence model)
- Microcebus murinus (Gray mouse lemur) (Lemur murinus): MET (Q2QL89; by sequence model)
- Muntiacus muntjak (Barking deer) (Indian muntjac): MET (Q09YK0; by sequence model)
- Mustela putorius furo (European domestic ferret) (Mustela furo): MET (Q07E24; by sequence model)
- Mycobacterium bovis (strain ATCC BAA-935 / AF2122/97): ptkA (P68910; physiological direction left-to-right; by similarity)
- Mycobacterium tuberculosis (strain CDC 1551 / Oshkosh): ptkA (P9WPI8; physiological direction left-to-right; by similarity)
- Mycosarcoma maydis (Corn smut fungus) (Ustilago maydis): FUZ7 (Q99078)
- Myxococcus xanthus (strain DK1622): masK (Q1DB00; by sequence model)
- Neofelis nebulosa (Clouded leopard): MET (Q07E37; by sequence model)
- Nicotiana tabacum (Common tobacco): SIPK (A0A1S3Z5Y0; physiological direction left-to-right; curator inference; PMID:9618567); SIPKK (A0A1S4CGX4; physiological direction left-to-right; curator inference; PMID:10656593)
- Nomascus leucogenys (Northern white-cheeked gibbon) (Hylobates leucogenys): MET (Q07DY1; by sequence model)
- Notophthalmus viridescens (Eastern newt) (Triturus viridescens): FGFR2 (Q91147; by sequence model)
- Ornithorhynchus anatinus (Duckbill platypus): MET (Q07E01; by sequence model)
- Oryza sativa subsp. indica (Rice): OsI_16820 (A2XW02; by similarity)
- Otolemur garnettii (Small-eared galago) (Garnett's greater bushbaby): MET (Q2QLH6; by sequence model)
- Ovis aries (Sheep): MET (Q09YI9; by sequence model)
- Pan troglodytes (Chimpanzee): MET (Q2QLF1; by sequence model); DSTYK (Q4VSN5); NTRK3 (Q5IS37; by sequence model); DDR1 (Q7YR43; by sequence model); MAP2K1 (Q9XT09)
- Papio anubis (Olive baboon): MET (A0M8R7; by sequence model)
- Petunia integrifolia (Violet-flowered petunia) (Salpiglossis integrifolia): PRK1 (Q40902; curator inference; PMID:8038606)
- Physcomitrium patens (Spreading-leaved earth moss) (Physcomitrella patens): MKK1a (A9RWC9; by similarity); MKK1c (A9S5R3; by similarity); MKK1b (A9SR33; by similarity)
- Pimephales promelas (Fathead minnow): dstyk (A2CI34; by similarity)
- Plecturocebus moloch (Dusky titi monkey) (Callicebus moloch): MET (Q2QLC0; by sequence model)
- Pleurodeles waltl (Iberian ribbed newt): FGFR1 (Q91285; by sequence model); FGFR2 (Q91286; by sequence model); FGFR3 (Q91287; by sequence model); FGFR4 (Q91288; by sequence model)
- Pongo abelii (Sumatran orangutan) (Pongo pygmaeus abelii): MET (Q2IBD8; by sequence model); ERBB3 (Q5RB22); JAK2 (Q5RB23; by sequence model)
- Ralstonia nicotianae (strain ATCC BAA-1114 / GMI1000) (Ralstonia solanacearum): epsB (P58593)
- Ralstonia solanacearum (Pseudomonas solanacearum): epsB (Q45409)
- Rhinolophus ferrumequinum (Greater horseshoe bat): MET (Q2IBC0; by sequence model)
- Rous sarcoma virus (strain H-19): V-SRC (P25020; by sequence model)
- Rous sarcoma virus (strain PA101T): V-SRC (P31693; by sequence model)
- Rous sarcoma virus subgroup A (strain Schmidt-Ruppin) (RSV-SR-A): V-SRC (P00524; by sequence model)
- Rous sarcoma virus subgroup C (strain Prague) (RSV-Pr-C): V-SRC (P00526; by sequence model)
- Rous sarcoma virus subgroup E (strain Schmidt-Ruppin) (RSV-SR-E): V-SRC (P63185; by sequence model)
- Saimiri boliviensis boliviensis (Bolivian squirrel monkey): MET (Q09YH7; by sequence model); NTRK3 (Q5IS82; by sequence model)
- Saimiri sciureus (Common squirrel monkey): LCK (Q95KR7; by sequence model)
- Salmonella typhi: wzc (Q8Z5G6)
- Salmonella typhimurium (strain LT2 / SGSC1412 / ATCC 700720): wzc (Q9F7B1)
- Serinus canaria (Island canary) (Fringilla canaria): MAP2K1 (Q91447)
- Spongilla lacustris (Freshwater sponge) (Spongia lacustris): SRK1 (P42686; by sequence model); SRK2 (P42688; by sequence model); SRK3 (P42689; by sequence model); SRK1 (P42690; by sequence model)
- Staphylococcus aureus: capB (P39851)
- Streptococcus agalactiae: cpsD (P0C0T9)
- Streptococcus agalactiae serotype III (strain NEM316): cpsD (Q04663)
- Streptococcus agalactiae serotype Ia (strain ATCC 27591 / A909 / CDC SS700): cpsD (Q3K0T0)
- Streptococcus agalactiae serotype V (strain ATCC BAA-611 / 2603 V/R): cpsD (Q9AFI1)
- Streptococcus pneumoniae: cpsD (Q54520)
- Streptococcus pneumoniae serotype 4 (strain ATCC BAA-334 / TIGR4): cpsD (Q9AHD2)
- Strongylocentrotus purpuratus (Purple sea urchin): DSTYK (A2CI35; by similarity); FGFR (Q26614; by sequence model)
- Sus scrofa (Pig): FYN (A1Y2K1; by similarity); WEE2 (A4PES0; by sequence model); JAK2 (O19064; by sequence model); NTRK3 (P24786; by sequence model); SYK (Q00655; by sequence model); IGF1R (Q29000; by sequence model); KIT (Q2HWD6; by sequence model); MET (Q2QLE0; by sequence model)
- Takifugu rubripes (Japanese pufferfish) (Fugu rubripes): pdgfrb (P79749; by sequence model); csf1r1 (P79750; by sequence model); dstyk (Q4VSN2); kit (Q8AXC6; by sequence model); pdgfra (Q8AXC7; by sequence model); csf1r2 (Q8UVR8; by sequence model)
- Tetraodon nigroviridis (Spotted green pufferfish) (Chelonodon nigroviridis): dstyk (Q4VSN3; by similarity)
- UR2 avian sarcoma virus (UR2SV) (Avian sarcoma virus (strain UR2)): V-ROS (P00529; by sequence model)
- Verticillium dahliae (strain VdLs.17 / ATCC MYA-4575 / FGSC 10137) (Verticillium wilt): PBS2 (G2WX04; physiological direction left-to-right; by similarity); VST7 (G2XEP1; physiological direction left-to-right; curator inference; PMID:31667948)
- Xenopus tropicalis (Western clawed frog) (Silurana tropicalis): tyro3 (A0JM20; by sequence model); wee2 (A4QNA8; by sequence model); dyrk1a (Q0IJ08; by similarity); dstyk (Q67E00)
- Xiphophorus hellerii (Green swordtail): fyn (P27446; by sequence model); yes (P27447; by sequence model)
- Xiphophorus maculatus (Southern platyfish) (Platypoecilus maculatus): xmrk (P13388; by sequence model)
- Y73 avian sarcoma virus (Y73SV) (Avian sarcoma virus (strain Y73)): V-YES (P00527; by sequence model)

Literature: PMID:15504335, PMID:7527390, PMID:10954422, PMID:12786602, PMID:9053841, PMID:11442633

Enzyme classification: EC 2.7.10.1, receptor protein-tyrosine kinase; EC 2.7.10.2, non-specific protein-tyrosine kinase; EC 2.7.10.3, bacterial tyrosine kinase; EC 2.7.10.4, [Src-family] C-terminal protein kinase; EC 2.7.12.1, dual-specificity kinase; EC 2.7.12.2, mitogen-activated protein kinase kinase
Gene Ontology function: GO:0004713 protein tyrosine kinase activity
Cross-references: EcoCyc 2.7.10.1-RXN; MetaCyc 2.7.10.1-RXN; KEGG R02584
Rhea entry RHEA:10596.
